Organism: Homo sapiens
Source: UniProt location, location

Members (83):
ABRA, ACTN1, ACTN2, ADPRHL1, ALDOA, ANK2, ANKRD2, ARHGEF25, ASB2, CAPZB, CAVIN4, CEFIP, CMYA5, CSRP3, DCTN4, DES, DNAJB4, DNAJB6, ENO1, FBP2, FBXL22, FBXO22, FERMT2, FHL2, FLNB, FLNC, FRG1, GGPS1, GLRX3, IGFN1, ILK, KCNN1, KCNN2, KCNN3, KCTD6, KLHL40, KLHL41, KY, LDB3, LMOD1, LMOD2, LMOD3, LRRC39, MTM1, MTMR12, MYBPHL, MYH7, MYL2, MYO18B, MYOM1
MYOM2, MYOM3, MYOT, MYOZ2, MYOZ3, MYPN, MYZAP, NBR1, NEB, NEXN, OBSCN, PALLD, PARVA, PARVB, PDLIM1, PDLIM3, PPP3CA, PYROXD1, RTN2, SIMC1, SLMAP, SMN1, SMTNL1, SPTBN1, SQSTM1, STYXL2, SYNE1, SYNE2, SYNPO2, TCAP, TRIM54, TRIM63, UNC45B

Category: Sarcomere